inosine + AMP = IMP + adenosine
Rhea reaction RHEA:69596

Left side:
- inosine: CHEBI:17596; formula C10H12N4O5, charge 0; SMILES OC[C@H]1O[C@@H](n2cnc3c(O)ncnc32)[C@H](O)[C@@H]1O
- AMP [adenosine 5'-monophosphate(2−)]: CHEBI:456215; formula C10H12N5O7P, charge -2; SMILES Nc1ncnc2c1ncn2[C@@H]1O[C@H](COP(=O)([O-])[O-])[C@@H](O)[C@H]1O
Right side:
- IMP [IMP(2−)]: CHEBI:58053; formula C10H11N4O8P, charge -2; SMILES O=c1[nH]cnc2c1ncn2[C@@H]1O[C@H](COP(=O)([O-])[O-])[C@@H](O)[C@H]1O
- adenosine: CHEBI:16335; formula C10H13N5O4, charge 0; SMILES Nc1ncnc2c1ncn2[C@@H]1O[C@H](CO)[C@@H](O)[C@H]1O
Reaction SMILES (left to right): OC[C@H]1O[C@@H](N2C=NC3=C(O)N=CN=C32)[C@H](O)[C@@H]1O.NC1=NC=NC2=C1N=CN2[C@@H]1O[C@H](COP(=O)([O-])[O-])[C@@H](O)[C@H]1O>>O=C1NC=NC2=C1N=CN2[C@@H]1O[C@H](COP(=O)([O-])[O-])[C@@H](O)[C@H]1O.NC1=C2N=CN([C@@H]3O[C@H](CO)[C@@H](O)[C@H]3O)C2=NC=N1
Status: approved, chemically balanced.

Enzymes curated in Swiss-Prot (8 proteins, 8 organisms):
- Bos taurus (Bovine): NT5C2, Cytosolic purine 5'-nucleotidase (O46411; experimental; PMID:8031149, PMID:9371705)
- Homo sapiens (Human): NT5C2, Cytosolic purine 5'-nucleotidase (P49902; experimental; PMID:1659319, PMID:9371705)
- Gallus gallus (Chicken): NT5C2, Cytosolic purine 5'-nucleotidase (Q5ZIZ4; by similarity)
- Mus musculus (Mouse): Nt5c2, Cytosolic purine 5'-nucleotidase (Q3V1L4; by similarity)
- Pongo abelii (Sumatran orangutan) (Pongo pygmaeus abelii): NT5C2, Cytosolic purine 5'-nucleotidase (Q5RA22; by similarity)
- Rattus norvegicus (Rat): Nt5c2, Cytosolic purine 5'-nucleotidase (D3ZMY7; by similarity)
- Xenopus laevis (African clawed frog): nt5c2, Cytosolic purine 5'-nucleotidase (Q6DKB0; by similarity)
- Xenopus tropicalis (Western clawed frog) (Silurana tropicalis): nt5c2, Cytosolic purine 5'-nucleotidase (Q5EBF1; by similarity)

Literature: PMID:9371705, PMID:8031149, PMID:1659319
